FKBP9 (Homo sapiens): relations recorded in Comparative Toxicogenomics Database
Gene-to-gene relations here were derived automatically, often by joining two papers through a shared chemical. They need not mean that one gene acts on the other.

FKBP9 has its expression controlled by INS [PMID 28628672].
FKBP9 is affected by (-)-epigallocatechin 3-gallate [PMID 22079256]; 3-isobutyl-1-methyl-7H-xanthine [PMID 28628672]; 4,4'-sulfonyldiphenol [PMID 28628672, 34186270]; Arsenic [PMID 25304211]; N(alpha)-methyl-L-tryptophan [PMID 31054353]; acrylamide [PMID 32763439]; all-trans-retinoic acid [PMID 33167477]; aristolochic acid A [PMID 33212167]; benzo[a]pyrene [PMID 26238291]; benzo[a]pyrene diol epoxide I [PMID 19150397]; bis(2-ethylhexyl) phthalate [PMID 31163220]; bisphenol A [PMID 28628672, 34186270]; bisphenol F [PMID 28628672, 34186270]; bleomycin A5 [PMID 21040473]; butanal [PMID 26079696]; cadmium atom [PMID 24376830]; copper(II) sulfate [PMID 19549813]; dexamethasone [PMID 28628672]; entinostat [PMID 27188386]; indometacin [PMID 28628672]; ivermectin [PMID 32959892]; menadione [PMID 20044591]; ozone [PMID 35430440]; perfluorooctanoic acid [PMID 26879310]; phenobarbital [PMID 19159669].
FKBP9 is affected by potassium chromate [PMID 22079256]; valproic acid [PMID 24935251].